EC 7.1.2.1: P-type H(+)-exporting transporter

Reaction catalysed:
- ATP + H2O + H(+)(in) = ADP + phosphate + 2 H(+)(out)
Other names: H(+)-transporting ATPase; proton-translocating P-type ATPase; proton transport ATPase
Comments:
- A P-type ATPase that undergoes covalent phosphorylation during the transport cycle.
- This enzyme occurs in protozoa, fungi and plants, and generates an electrochemical potential gradient of protons across the plasma membrane.
- Formerly EC 3.6.1.35 and EC 3.6.3.6.
Class: Translocases (EC 7.-.-.-) > Catalysing the translocation of hydrons (EC 7.1.-.-) > Hydron translocation linked to the hydrolysis of a nucleoside triphosphate (EC 7.1.2.-)
Rhea reactions: ATP + H2O + H(+)(in) = ADP + phosphate + 2 H(+)(out) (RHEA:20852)
Cofactors recorded on its proteins: Mg(2+) (1)

Swiss-Prot proteins (34 in 18 organisms):
- Ajellomyces capsulatus (Darling's disease fungus) (Histoplasma capsulatum): PMA1 (Q07421)
- Arabidopsis thaliana (Mouse-ear cress): AHA10 (Q43128), AHA11 (Q9LV11), AHA1 (P20649), AHA2 (P19456), AHA3 (P20431), AHA4 (Q9SU58), AHA5 (Q9SJB3), AHA6 (Q9SH76), AHA7 (Q9LY32), AHA8 (Q9M2A0), AHA9 (Q42556)
- Avena sativa (Oat): Q7M290
- Candida albicans (Yeast): PMA1 (P28877)
- Candida albicans (strain SC5314 / ATCC MYA-2876) (Yeast): PMA1 (A0A1D8PJ01)
- Dictyostelium discoideum (Social amoeba): patB (P54679)
- Dunaliella acidophila (Green alga) (Spermatozopsis acidophila): DHA1 (P54210)
- Dunaliella bioculata (Green alga): PMA1 (P54211)
- Kluyveromyces lactis (strain ATCC 8585 / CBS 2359 / DSM 70799 / NBRC 1267 / NRRL Y-1140 / WM37) (Yeast) (Candida sphaerica): PMA1 (P49380)
- Leishmania donovani: H1A (P11718), H1B (P12522)
- Neurospora crassa (strain ATCC 24698 / 74-OR23-1A / CBS 708.71 / DSM 1257 / FGSC 987): pma-1 (P07038)
- Nicotiana plumbaginifolia (Leadwort-leaved tobacco) (Tex-Mex tobacco): PMA1 (Q08435), PMA3 (Q08436), PMA4 (Q03194)
- Oryza sativa subsp. japonica (Rice): Os04g0656100 (Q7XPY2)
- Saccharomyces cerevisiae (strain ATCC 204508 / S288c) (Baker's yeast): PMA1 (P05030), PMA2 (P19657)
- Schizosaccharomyces pombe (strain 972 / ATCC 24843) (Fission yeast): pma1 (P09627), pma2 (P28876)
- Solanum lycopersicum (Tomato) (Lycopersicon esculentum): LHA1 (P22180), LHA2 (P23980)
- Triticum aestivum (Wheat): ha1 (P83970)
- Zygosaccharomyces rouxii (Yeast) (Saccharomyces rouxii): P24545
